# SLC36A4
Type: protein
Organism: Homo sapiens
Identifier: Q6YBV0
Protein name: Neutral amino acid uniporter 4

Curated causal relations that act on it:
- RAB12 (Ras-related protein Rab-12) destabilizes SLC36A4 by relocalization.
  Evidence (PMID 23478338; Mus musculus, MEF cell): We also found that Rab12 promotes constitutive degradation of PAT4 (proton‐coupled amino‐acid transporter 4 Rab12 regulates lysosomal localization or degradation of amino‐acid transporters.